Regulon: ScrR regulon
Organism: Streptococcus sanguinis SK36
Source: RegPrecise 3
Regulator type: Transcription factor
Regulation mode: repressor
Size: 4 genes in 2 operons
Method: comparative genomics reconstruction; positions are relative to the first gene's start codon
Biological process: Sucrose utilization
Effector: Sucrose-6-phosphate
Regulator family: LacI
Regulator locus tag: SSA_0454
Regulog: ScrR - Streptococcaceae

Regulated operons:
Operon scrA-scrK
  Site: TCTGCAAAACGCTTGACATA at -104 (score 6.2)
  scrA (SSA_0456): Sucrose-specific PTS system, EIIABC component (EC 2.7.1.69)
  scrK (SSA_0457): Fructokinase (EC 2.7.1.4)
Operon scrB-scrR
  Site: TATGTCAAGCGTTTTGCAGA at -110 (score 6.2)
  scrB (SSA_0455): Sucrose-6-phosphate hydrolase (EC 3.2.1.26)
  scrR (SSA_0454): Sucrose utilization regulator ScrR, LacI family
